Subunit: GALK1
Organism: Homo sapiens

Complexes listed under this subunit:
- GALK1 x4 [PDB; PDB:6zgz, PDB:6q3w, PDB:1wuu, PDB:6q91, PDB:6zfh, PDB:7rcl, PDB:7s4c, PDB:6q90]